Equation: (2E,6E)-farnesyl diphosphate = cis-muurola-3,5-diene + diphosphate
Participants:
- (2E,6E)-farnesyl diphosphate [2-trans,6-trans-farnesyl diphosphate(3−)]: CHEBI:175763; formula C15H25O7P2, charge -3; SMILES CC(C)=CCC/C(C)=C/CC/C(C)=C/COP(=O)([O-])OP(=O)([O-])[O-]
- cis-muurola-3,5-diene: CHEBI:61687; formula C15H24, charge 0; SMILES CC1=CC[C@@H]2C(=C1)[C@@H](C(C)C)CC[C@H]2C
- diphosphate [diphosphate(3−)]: CHEBI:33019; formula HO7P2, charge -3; SMILES O=P([O-])([O-])OP(=O)([O-])O
Reaction SMILES (left to right): CC(C)=CCC/C(C)=C/CC/C(C)=C/COP(=O)([O-])OP(=O)([O-])[O-]>>[H][C@@]12C/C=C(C)\C=C/1[C@@H](C(C)C)CC[C@H]2C.O=P([O-])([O-])OP(=O)([O-])O
Status: approved, chemically balanced.

Enzymes curated in Swiss-Prot (1 proteins, 1 organisms):
- Mentha piperita (Peppermint) (Mentha aquatica x Mentha spicata): (Q5W283; experimental; PMID:16083926)

Literature: PMID:16083926

Enzyme classification: EC 4.2.3.67, cis-muuroladiene synthase
Cross-references: MetaCyc RXN-9962; KEGG R09626
Rhea entry RHEA:29487.
